MNXR166349: peptide deformylase

Reaction: N-terminal N-formyl-L-methionyl-[peptide] (MNXM1090184) + H2O (WATER) = N-terminal L-methionyl-[peptide] (MNXM1090185) + formate (MNXM39)
Not balanced or not checked.
Compounds:
- N-terminal N-formyl-L-methionyl-[peptide] (MNXM1090184; rheaG:10639)
- H2O (WATER; mnx:WATER), H2O, charge 0, SMILES [H]O[H]
- N-terminal L-methionyl-[peptide] (MNXM1090185; rheaG:10640)
- formate (MNXM39; chebi:15740), CHO2, charge -1, SMILES [H]C(=O)[O-]
EC numbers: 3.5.1.88 (peptide deformylase)

The same reaction in each source database:
- Rhea 24420: N-terminal N-formyl-L-methionyl-[peptide] + H2O = N-terminal L-methionyl-[peptide] + formate
